Pathway figure: Antioxidant mechanisms of hydroxybenzoic and hydroxycinnamic acids
Paper: Natural Hydroxybenzoic and Hydroxycinnamic Acids Derivatives: Mechanisms of Action and Therapeutic Applications. Sergio López-Herrador, et al. Antioxidants (Basel). 2025 Jun;14(6). PMC12189131, F1
Text mining of the figure suggests these Homo sapiens genes: FLVCR1, GPX1, GPX2, GPX3, GPX4, GPX5, GPX6, GPX7, GPX8, SOD1, SOD2, SOD3, CAT, CRAT, GLYAT, GABPA, NFE2L2, ATP2B3

Caption: Antioxidant mechanisms of hydroxybenzoic and hydroxycinnamic acids. Phenolic compounds exert antioxidant effects through direct and indirect mechanisms. In direct mechanisms: (a) they neutralize free radicals (R·) by donating a hydrogen atom from the phenolic hydroxyl group (Ar–OH), resulting in a stabilized phenoxyl radical (Ar–O·) and a non-radical product (R–H); (b) some phenolic compounds can chelate transition metal ions such as Fe2+, thereby reducing the catalytic formation of highly reactive species via Fenton reactions. Indirect mechanisms involve the activation of the NRF2 signaling pathway, which upregulates antioxidant enzymes such as superoxide dismutase (SOD), catalase (CAT), and glutathione peroxidase (GPx). SOD catalyzes the dismutation of superoxide anion (•O2−) into hydrogen peroxide (H2O2), which is further detoxified by CAT and GPx into water (H2O) and oxygen (O2). If not neutralized, H2O2 can participate in Fenton reactions, generating hydroxyl radicals (•OH), extremely reactive species capable of inducing lipid peroxidation, protein oxidation, and DNA damage, thus amplifying cellular oxidative injury
